A KEGG ortholog group

Pathways:
Taste transduction (map04742)

Functional classification:
KEGG Orthology (KO) > Brite Hierarchies > Protein families: signaling and cellular processes > Ion channels
Ion channels > Voltage-gated cation channels > Transient receptor potential channel (TRP)

Name of this ortholog: transient receptor potential cation channel subfamily M member 5
KEGG ortholog K04980
Symbol: TRPM5

Genes in model organisms:
Homo sapiens (human): TRPM5
Mus musculus (house mouse): Trpm5
Rattus norvegicus (rat): Trpm5
Danio rerio (zebrafish): trpm5

Cross-references:
GO: 0005227
TC: 1.A.4.5.3

References:
Prawitt D et al. TRPM5 is a transient Ca2+-activated cation channel responding to rapid changes in [Ca2+]i. Proc Natl Acad Sci U S A 100:15166-71 (2003) PMID:14634208
